Reaction: Unknown + 4-(2-aminophenyl)-2,4-dioxobutanoate = 3-phenylpyruvate + L-kynurenine
Not balanced or not checked.
Compounds:
- Unknown (MNXM1104963; sabiorkM:7)
- 4-(2-aminophenyl)-2,4-dioxobutanoate (MNXM466; chebi:58147), C10H8NO4, charge -1, SMILES NC1=C(C(=O)CC(=O)C(=O)[O-])C=CC=C1
- 3-phenylpyruvate (MNXM730221; chebi:18005), C9H7O3, charge -1, SMILES O=C([O-])C(=O)CC1=CC=CC=C1
- L-kynurenine (MNXM733142; chebi:57959), C10H12N2O3, charge 0, SMILES NC1=CC=CC=C1C(=O)C[C@H]([NH3+])C(=O)[O-]

The same reaction in each source database:
- SABIO-RK: Phenylpyruvate + L-Kynurenine = Unknown + 4-(2-Aminophenyl)-2,4-dioxobutanoate

Names: kynurenine--oxoglutarate transaminase
EC numbers: 2.6.1.7 (kynurenine--oxoglutarate transaminase)
Source identifiers: SABIO-RK 13954
MetaNetX MNXR144419
